Organism: Mus musculus
Source: CORUM 5.0

Subunits:
Clec5a
Hcst
Tyrobp

Complex: Mdl1-Dap12-Dap10 complex